Sulfation biotransformation reaction
Organism: Bos taurus. WikiPathways WP3234.
This pathway was inferred from Homo sapiens pathway WP692 with a 90.0% conversion rate.
Classified as: sulfonation conjugation pathway

Metabolism of xenobiotic compounds consists of phase I and a phase II biotransformation reactions, being compound modification and conjugation reactions respectively. In phase I biotransformation, the compound is modificated via oxidation, reduction, hydrolysis, or other minor reactions, to reveal a reactive group to which a conjugation molecule can react to. In phase II, a small conjugation molecule reacts with the phase I modified molecule, producing a much more water-soluble molecule that can be excreted more easily.
Sulfation is a phase II biotransformation reaction in which sulfate acts as a conjugation molecule and binds to a substrate via the catalysis of sulfotransferases. Sulfate is first combined with ATP molecules to form PAPS via the dual function enzymes PAPSS1 and PAPSS2 consisting of a sulfurylase domain and an APS kinase domain. From PAPS the sulfate group is transferred to the actual substrate via the action of sulfotransferases, resulting in a sulfated substrate and the sulfate-lacking PAP.

How the pathway is wired (the order is not curated; it follows the arrows of the diagram):
1. Substrate leads to Substrate sulfate (catalysed by Sulfotransferase)
2. ATP leads to ADP
3. ATP leads to PPi
4. Sulfate leads to APS (catalysed by PAPSS2:PAPSS1 complex)
5. APS leads to PAPS (catalysed by PAPSS2:PAPSS1 complex)
6. PAPS leads to PAP
7. NADP+ leads to NADPH (catalysed by G6PD)
8. NADPH leads to NADP+
9. Glutathione (reduced) leads to Glutathione (oxidized) (catalysed by GPX)
10. Glutathione (oxidized) leads to Glutathione (reduced) (catalysed by GSR)
11. Glutathione (oxidized) inhibits Sulfotransferase (inhibited by PAPS)

Also drawn, without a connecting line: (SULT1E1, SULT1A1, SULT6B1, SULT4A1, SULT2A1 (LOC514658), SULT1C3, SULT1C4 (LOC783020), SULT1C2, SULT1C2 (LOC783020), SULT1B1, SULT2B1)

Members (14): SULT1E1, PAPSS2, SULT1A1, PAPSS1, G6PD, SULT6B1, SULT4A1, GSR, LOC514658, SULT1C3, LOC783020, SULT1C2, SULT1B1, SULT2B1

Compounds: Sulfate (HMDB0001448), ATP (HMDB0000538), Glutathione (reduced) (HMDB0000125), PAPS (HMDB0001134), Substrate, NADPH (HMDB0000221), Substrate sulfate, Glutathione (oxidized) (HMDB0003337), PPi, APS (HMDB0001003), PAP (HMDB0000061), NADP+ (HMDB0000217), ADP (HMDB0001341)

Diagram labels: modification of Cys83 in SULT1E1; PAPS synthesis (co-substrate); APS kinase; sulfurylase
References:
- Coughtrie MW (2002) Sulfation through the looking glass--recent advances in sulfotransferase research for the curious. Pharmacogenomics J. PMID 12439736
- Gamage N et al. (2006) Human sulfotransferases and their role in chemical metabolism. Toxicol Sci. PMID 16322073
- Coughtrie MW et al. (2001) Interactions between dietary chemicals and human sulfotransferases-molecular mechanisms and clinical significance. Drug Metab Dispos. PMID 11259344